OR10H5 (olfactory receptor, family 10, subfamily H, member 5)
Signalling relations curated in SPIKE. Organism: Homo sapiens.

Member of: Olfactory receptors-F10 (family)